ADGRB2 (brain-specific angiogenesis inhibitor 2)
Signalling relations curated in SPIKE. Organism: Homo sapiens.

Member of: Adhesion GPCRs (family)
Interacts with: SHANK1 (Y2H) [PMID 10964907]; GABPB1 (IP) [PMID 16412436]